Relations of Homo sapiens GRK3 in Comparative Toxicogenomics Database, through Pathway Commons
Gene-to-gene relations here were derived automatically, often by joining two papers through a shared chemical. They need not mean that one gene acts on the other.

GRK3 has its expression controlled by NOG [PMID 27188386]; TGFB1 [PMID 30165855].
GRK3 is affected by (-)-epigallocatechin 3-gallate [PMID 22079256]; 17beta-estradiol [PMID 30165855]; CGP 52608 [PMID 28238834]; FR900359 [PMID 37730182]; Glyphosate [PMID 31295307]; N(alpha)-methyl-L-tryptophan [PMID 31054353]; N-methyl-4-phenylpyridinium [PMID 12710931]; Resveratrol [PMID 23557933]; S-(1,2-dichlorovinyl)-L-cysteine [PMID 35811015]; Vitamin E [PMID 19244175]; aflatoxin B1 [PMID 27153756]; all-trans-retinoic acid [PMID 23724009, 33167477]; aristolochic acid A [PMID 33212167]; benzo[a]pyrene [PMID 19770486, 22228805, 22316170, 27901495]; bisphenol A [PMID 22576693, 31601247, 32156529, 33243503]; bisphenol F [PMID 31601247]; butanal [PMID 26079696]; copper(II) sulfate [PMID 19549813]; cyclosporin A [PMID 25562108]; dorsomorphin [PMID 27188386]; doxorubicin [PMID 29803840]; fonofos [PMID 22847954]; formaldehyde [PMID 23649840]; hydralazine [PMID 17183730]; hydrogen peroxide [PMID 18951874].
GRK3 is affected by parathion [PMID 22847954]; potassium chromate [PMID 22079256]; sunitinib [PMID 31533062]; terbufos [PMID 22847954]; theophylline [PMID 18951874]; thimerosal [PMID 27188386]; triclosan [PMID 30510588]; valproic acid [PMID 17183730, 23179753, 25979313, 26272509, 27188386]; vorinostat [PMID 27188386].
GRK3 is in a complex with RORA.